# forkhead transcription factor HCM1
KEGG ortholog K09413
Symbol: HCM1

## Functional classification
  KEGG Orthology (KO) > Brite Hierarchies > Protein families: genetic information processing > Transcription factors
  Transcription factors > Eukaryotic type > Helix-turn-helix > Fork head/winged helix other regulators

## Genes in model organisms
  Saccharomyces cerevisiae (budding yeast): HCM1

## References
  Zhu G and Davis TN. The fork head transcription factor Hcm1p participates in the regulation of SPC110, which encodes the calmodulin-binding protein in the yeast spindle pole body. Biochim Biophys Acta 1448:236-44 (1998) PMID:9920414
